Curated chemical-gene interactions, Comparative Toxicogenomics Database
Organism: Rattus norvegicus

The compound results in increased expression of mRNA:
- Add3, Cck, Lat, P2rx1, Rnase6, St8sia1 (PMID 19784758)
- Gsk3b, Pck1, Pygl (PMID 25449180)
- Ifng, Il1b, Il6 (PMID 24810974)
- Casp9, Tp53 (PMID 21628957)
- Rela, Tnf (PMID 28987951)
- Trpc1, Trpc4 (PMID 22674931)
- Casp3 (PMID 19815060)
- Nefh (PMID 28385489)
- Nos2 (PMID 20233601)
- Snca (PMID 35274200)

The compound results in decreased expression of mRNA:
- Crispld2, Il1r2, Srsf5, Timp3 (PMID 19784758)
- Dnmt1, Foxo1, Tet2 (PMID 36370973)
- Ar, Hsd17b3 (PMID 36336997)
- Bax, Bcl2 (PMID 23774768)
- Crh (PMID 20233601)
- Gk2 (PMID 25449180)
- Sftpb (PMID 33510276)
- Tg (PMID 29143548)

The compound results in increased activity of protein:
- Alpl, Got1 (PMID 33510276)
- Bche, Gpt (PMID 25180440)
- Casp3, Casp9 (PMID 27941166)
- Cat (PMID 11834209)
- G6pd (PMID 27214522)
- Gk (PMID 25449180)
- Mpo (PMID 24810974)
- Sod1 (PMID 20194575)

The compound results in decreased expression of protein:
- Cldn5, Ocln, Tjp1, Tjp2 (PMID 20970449)
- Il1b, Il6 (PMID 32495713)
- Tg, Tshr (PMID 29143548)
- Ifng (PMID 19145326)
- Sftpb (PMID 34262720)

The compound results in increased expression of protein:
- Bax, Snca (PMID 35274200)
- Birc5, Kit (PMID 33510276)
- Csf2, Hmox1 (PMID 34778934)
- Trpc1, Trpc4 (PMID 22674931)
- Ins1 (PMID 25449180)

The compound affects the expression of mRNA:
- Dnmt3a, Dnmt3b, L1td1, Tet1, Tet3 (PMID 36370973)
- Nefh (PMID 22954530)

The compound results in decreased activity of protein:
- Ache, Cat, Gsr (PMID 19429256)

The compound results in increased cleavage of protein:
- Casp3, Casp9 (PMID 35274200)

The compound results in increased methylation of promoter:
- Foxo1, L1td1 (PMID 36370973)

The compound results in decreased phosphorylation of protein:
- Stat3 (PMID 34778934)

Interactions in context:
- [Endosulfan co-treated with the compound] results in decreased activity of ACHE protein (PMID 2380476)
- [the compound co-treated with Permethrin] results in decreased activity of ACHE protein (PMID 14713564)
- [the compound co-treated with Permethrin] results in increased activity of ACHE protein (PMID 14713564)
- Taurine inhibits the reaction [the compound results in decreased activity of ACHE protein] (PMID 28987951)
- zinc chloride inhibits the reaction [the compound results in decreased activity of ACHE protein] (PMID 19429256)
- thymoquinone inhibits the reaction [the compound results in increased activity of ALPL protein] (PMID 33510276)
- crocin inhibits the reaction [the compound results in increased expression of BAX protein] (PMID 35274200)
- Rosmarinic Acid inhibits the reaction [the compound results in increased expression of BIRC5 protein] (PMID 34262720)
- thymoquinone inhibits the reaction [the compound results in increased expression of BIRC5 protein] (PMID 33510276)
- the compound promotes the reaction [NGF protein results in increased expression of CAMK2A mRNA] (PMID 28385489)
- the compound promotes the reaction [NGF protein results in increased expression of CAMK2B mRNA] (PMID 28385489)
- crocin inhibits the reaction [the compound results in increased cleavage of CASP3 protein] (PMID 35274200)
- Levodopa inhibits the reaction [the compound results in increased cleavage of CASP3 protein] (PMID 35274200)
- [Vitamin E co-treated with Selenium] inhibits the reaction [the compound results in increased expression of CASP3 mRNA] (PMID 21628957)
- crocin inhibits the reaction [the compound results in increased cleavage of CASP9 protein] (PMID 35274200)
- Levodopa inhibits the reaction [the compound results in increased cleavage of CASP9 protein] (PMID 35274200)
- [Vitamin E co-treated with Selenium] inhibits the reaction [the compound results in increased expression of CASP9 mRNA] (PMID 21628957)
- Acetylcysteine inhibits the reaction [the compound results in increased activity of CAT protein] (PMID 24810974)
- alpha-Tocopherol inhibits the reaction [the compound results in increased activity of CAT protein] (PMID 20194575)
- [Dimethoate co-treated with the compound] results in increased activity of CAT protein (PMID 11834209)
- Pentoxifylline inhibits the reaction [the compound results in increased activity of CAT protein] (PMID 20194575)
- [Selenium co-treated with Vitamin E] inhibits the reaction [the compound results in decreased activity of CAT protein] (PMID 21628957)
- Taurine inhibits the reaction [the compound results in decreased activity of CAT protein] (PMID 28987951)
- Vitamin E inhibits the reaction [the compound results in increased activity of CAT protein] (PMID 11834209)
- zinc chloride inhibits the reaction [the compound results in decreased activity of CAT protein] (PMID 19429256)
- [the compound co-treated with Lead] results in decreased expression of CLDN5 protein (PMID 20970449)
- caffeic acid inhibits the reaction [the compound results in decreased expression of CRH mRNA] (PMID 25404496)
- [bitertanol co-treated with propiconazole co-treated with cypermethrin co-treated with the compound co-treated with terbutylazine] results in increased expression of CYP19A1 mRNA (PMID 23954766)
- [the compound results in increased methylation of FOXO1 promoter] which results in decreased expression of FOXO1 mRNA (PMID 36370973, 36370973)
- [the compound co-treated with Carbaryl] results in increased activity of G6PD protein (PMID 27214522)
- Plant Extracts inhibits the reaction [[the compound co-treated with Carbaryl] results in increased activity of G6PD protein] (PMID 27214522)
- Acetylcysteine inhibits the reaction [the compound results in increased activity of GK protein] (PMID 25449180)
- thymoquinone inhibits the reaction [the compound results in increased activity of GOT1 protein] (PMID 33510276)
- thymoquinone inhibits the reaction [the compound results in increased activity of GPT protein] (PMID 33510276)
- zinc chloride inhibits the reaction [the compound results in decreased activity of GSR protein] (PMID 19429256)
- Acetylcysteine inhibits the reaction [the compound results in increased expression of IFNG mRNA] (PMID 24810974)
- Taurine inhibits the reaction [the compound results in increased expression of IFNG mRNA] (PMID 28987951)
- Acetylcysteine inhibits the reaction [the compound results in increased expression of IL1B mRNA] (PMID 24810974)
- Taurine inhibits the reaction [the compound results in increased expression of IL1B mRNA] (PMID 28987951)
- Acetylcysteine inhibits the reaction [the compound results in increased expression of IL6 mRNA] (PMID 24810974)
- Rosmarinic Acid inhibits the reaction [the compound results in increased expression of KIT protein] (PMID 34262720)
- thymoquinone inhibits the reaction [the compound results in increased expression of KIT protein] (PMID 33510276)
- [the compound results in increased methylation of L1TD1 promoter] which affects the expression of L1TD1 mRNA (PMID 36370973, 36370973)
- Acetylcysteine inhibits the reaction [the compound results in increased activity of MPO protein] (PMID 24810974)
- [the compound co-treated with Lead] results in decreased expression of OCLN protein (PMID 20970449)
- Acetylcysteine inhibits the reaction [the compound results in increased expression of PCK1 mRNA] (PMID 25449180)
- Acetylcysteine inhibits the reaction [the compound results in increased expression of PYGL mRNA] (PMID 25449180)
- Taurine inhibits the reaction [the compound results in increased expression of RELA mRNA] (PMID 28987951)
- Rosmarinic Acid inhibits the reaction [the compound results in decreased expression of SFTPB protein] (PMID 34262720)
- thymoquinone inhibits the reaction [the compound results in decreased expression of SFTPB mRNA] (PMID 33510276)
- crocin inhibits the reaction [the compound results in increased expression of SNCA mRNA] (PMID 35274200)
- crocin inhibits the reaction [the compound results in increased expression of SNCA protein] (PMID 35274200)
- Levodopa inhibits the reaction [the compound results in increased expression of SNCA mRNA] (PMID 35274200)
- Levodopa inhibits the reaction [the compound results in increased expression of SNCA protein] (PMID 35274200)
- alpha-Tocopherol inhibits the reaction [the compound results in increased activity of SOD1 protein] (PMID 20194575)
- alpha-Tocopherol inhibits the reaction [the compound results in increased activity of SOD2 protein] (PMID 20194575)
- the compound results in increased expression of and results in increased activity of SOD2 protein (PMID 20194575)
- [the compound co-treated with Lead] results in decreased expression of TJP1 protein (PMID 20970449)
- [the compound co-treated with Lead] results in decreased expression of TJP2 protein (PMID 20970449)
- Taurine inhibits the reaction [the compound results in increased expression of TNF mRNA] (PMID 28987951)
- [Vitamin E co-treated with Selenium] inhibits the reaction [the compound results in increased expression of TP53 mRNA] (PMID 21628957)

Effects on cell and tissue processes:
- the compound affects acrosome assembly, in Spermatozoa, Acrosome (PMID 36336997)
- the compound results in increased alkaline phosphatase activity, in Liver (PMID 25180440)
- the compound results in decreased ATP hydrolysis activity, in Muscles, Mitochondria (PMID 23774768)
- [the compound co-treated with Carbaryl] results in decreased blood coagulation, in Blood (PMID 27214522)
- the compound results in decreased blood coagulation, in Blood (PMID 27214522)
- Plant Extracts inhibits the reaction [[the compound co-treated with Carbaryl] results in decreased blood coagulation], in Blood (PMID 27214522)
- the compound affects cAMP metabolic process, in Thyroid Gland, Cell Line (PMID 29143548)
- [the compound affects cAMP metabolic process] which results in decreased abundance of Cyclic AMP, in Thyroid Gland, Cell Line (PMID 29143548)
- [Carbaryl co-treated with the compound] results in decreased cell population proliferation, in Eosinophils (PMID 27214522)
- [Carbaryl co-treated with the compound] results in decreased cell population proliferation, in Neutrophils (PMID 27214522)
- [Carbaryl co-treated with the compound] results in decreased cell population proliferation, in Lymphocytes (PMID 27214522)
- [Carbaryl co-treated with the compound] results in decreased cell population proliferation, in Monocytes (PMID 27214522)
- the compound results in decreased cell population proliferation, in Eosinophils (PMID 27214522)
- the compound results in decreased cell population proliferation, in Neutrophils (PMID 27214522)
- the compound results in decreased cell population proliferation, in Monocytes (PMID 27214522)
- the compound results in increased cell population proliferation, in Breast (PMID 11401758)
- the compound results in increased cell population proliferation, in Pituitary Gland, Cell Line, Tumor (PMID 25684042)
- Plant Extracts inhibits the reaction [[Carbaryl co-treated with the compound] results in decreased cell population proliferation], in Lymphocytes (PMID 27214522)
- Plant Extracts inhibits the reaction [[Carbaryl co-treated with the compound] results in decreased cell population proliferation], in Monocytes (PMID 27214522)
- Plant Extracts inhibits the reaction [the compound results in decreased cell population proliferation], in Eosinophils (PMID 27214522)
- Plant Extracts inhibits the reaction [the compound results in decreased cell population proliferation], in Monocytes (PMID 27214522)
- [prothioconazole co-treated with terbutylazine co-treated with bitertanol co-treated with cypermethrin co-treated with the compound] inhibits the reaction [Triiodothyronine results in increased cell population proliferation], in Pituitary Gland, Cell Line, Tumor (PMID 25684042)
- [prothioconazole co-treated with terbutylazine co-treated with bitertanol co-treated with cypermethrin co-treated with the compound] results in increased cell population proliferation, in Pituitary Gland, Cell Line, Tumor (PMID 25684042)
- [prothioconazole co-treated with terbutylazine co-treated with cypermethrin co-treated with the compound] promotes the reaction [Triiodothyronine results in increased cell population proliferation], in Pituitary Gland, Cell Line, Tumor (PMID 25684042)
- [prothioconazole co-treated with terbutylazine co-treated with cypermethrin co-treated with the compound] results in increased cell population proliferation, in Pituitary Gland, Cell Line, Tumor (PMID 25684042)
- the compound results in decreased cellular metabolic process, in Lung (PMID 34778934)
- the compound results in decreased cellular respiration, in Muscles, Mitochondria (PMID 23774768)
- the compound affects cholesterol metabolic process, in Plasma (PMID 36370973)
- [the compound affects cholesterol metabolic process] which results in increased abundance of Cholesterol, in Plasma (PMID 36370973)
- [the compound affects cholesterol metabolic process] which results in increased abundance of Cholesterol, HDL, in Plasma (PMID 36370973)
- [the compound affects cholesterol metabolic process] which results in increased abundance of Cholesterol, LDL, in Plasma (PMID 36370973)
- the compound results in decreased cholinesterase activity, in Plasma (PMID 36370973)
- the compound results in decreased cytochrome-c oxidase activity, in Muscles, Mitochondria (PMID 23774768)
- the compound results in increased DNA modification, in Lymphocytes (PMID 27941166)
- the compound affects epididymis development, in Epididymis (PMID 32495713)
- the compound results in decreased erythrocyte homeostasis, in Blood (PMID 33510276)
- thymoquinone inhibits the reaction [the compound results in decreased erythrocyte homeostasis], in Blood (PMID 33510276)
- the compound results in increased fat cell differentiation, in Viscera (PMID 36370973)
- the compound results in increased fat cell differentiation, in Gonads (PMID 36370973)
- the compound results in increased fat cell differentiation, in Retroperitoneal Space (PMID 36370973)
- [the compound co-treated with Carbaryl] results in decreased glutathione biosynthetic process, in Serum (PMID 27214522)
- the compound results in decreased glutathione biosynthetic process, in Serum (PMID 27214522)
- the compound results in decreased glutathione biosynthetic process, in Liver (PMID 25180440)
- Plant Extracts inhibits the reaction [the compound results in decreased glutathione biosynthetic process], in Serum (PMID 27214522)
- the compound affects glutathione metabolic process, in Lung, Intracellular Space (PMID 34778934)
- [the compound affects glutathione metabolic process] which results in decreased abundance of Glutathione, in Lung, Intracellular Space (PMID 34778934)
- the compound results in increased glutathione metabolic process, in Blood (PMID 28987951)
- the compound results in increased glutathione metabolic process, in Liver (PMID 28987951)
- the compound results in increased glutathione metabolic process, in Testis (PMID 28987951)
- the compound results in increased glutathione metabolic process, in Brain (PMID 28987951)
- the compound results in increased glutathione metabolic process, in Kidney (PMID 28987951)
- [the compound results in increased glutathione metabolic process] which results in decreased abundance of Glutathione, in Blood (PMID 28987951)
- [the compound results in increased glutathione metabolic process] which results in decreased abundance of Glutathione, in Liver (PMID 28987951)
- [the compound results in increased glutathione metabolic process] which results in decreased abundance of Glutathione, in Testis (PMID 28987951)
- [the compound results in increased glutathione metabolic process] which results in decreased abundance of Glutathione, in Brain (PMID 28987951)
- [the compound results in increased glutathione metabolic process] which results in decreased abundance of Glutathione, in Kidney (PMID 28987951)
- Taurine inhibits the reaction [the compound results in increased glutathione metabolic process], in Blood (PMID 28987951)
- Taurine inhibits the reaction [the compound results in increased glutathione metabolic process], in Liver (PMID 28987951)
- Taurine inhibits the reaction [the compound results in increased glutathione metabolic process], in Testis (PMID 28987951)
- Taurine inhibits the reaction [the compound results in increased glutathione metabolic process], in Brain (PMID 28987951)
- Taurine inhibits the reaction [the compound results in increased glutathione metabolic process], in Kidney (PMID 28987951)
- Taurine inhibits the reaction [[the compound results in increased glutathione metabolic process] which results in decreased abundance of Glutathione], in Blood (PMID 28987951)
- Taurine inhibits the reaction [[the compound results in increased glutathione metabolic process] which results in decreased abundance of Glutathione], in Liver (PMID 28987951)
- Taurine inhibits the reaction [[the compound results in increased glutathione metabolic process] which results in decreased abundance of Glutathione], in Testis (PMID 28987951)
- Taurine inhibits the reaction [[the compound results in increased glutathione metabolic process] which results in decreased abundance of Glutathione], in Brain (PMID 28987951)
- Taurine inhibits the reaction [[the compound results in increased glutathione metabolic process] which results in decreased abundance of Glutathione], in Kidney (PMID 28987951)
- the compound results in decreased glutathione peroxidase activity, in Liver (PMID 25180440)
- the compound results in decreased glutathione transferase activity, in Liver (PMID 25180440)
- the compound results in increased glycogen catabolic process, in Leg, Muscle, Skeletal (PMID 21783476)
- the compound results in increased glycolytic process, in Leg, Muscle, Skeletal (PMID 21783476)
- the compound results in decreased hydrogen peroxide biosynthetic process, in Muscles, Mitochondria (PMID 23774768)
- the compound results in increased lactate dehydrogenase activity, in Liver (PMID 25180440)
- the compound results in increased L-aspartate:2-oxoglutarate aminotransferase activity, in Liver (PMID 25180440)
- the compound results in increased L-aspartate:2-oxoglutarate aminotransferase activity, in Plasma (PMID 36370973)
- the compound affects leukocyte homeostasis, in Plasma (PMID 36370973)
- the compound results in decreased leukocyte homeostasis, in Blood (PMID 33510276)
- thymoquinone inhibits the reaction [the compound results in decreased leukocyte homeostasis], in Blood (PMID 33510276)
- the compound results in increased leukocyte migration involved in inflammatory response, in Epididymis (PMID 32495713)
- the compound results in increased lipid catabolic process, in Liver (PMID 25180440)
- the compound results in increased lipid oxidation, in Blood (PMID 28987951)
- the compound results in increased lipid oxidation, in Liver (PMID 28987951)
- the compound results in increased lipid oxidation, in Testis (PMID 28987951)
- the compound results in increased lipid oxidation, in Brain (PMID 28987951)
- the compound results in increased lipid oxidation, in Kidney (PMID 28987951)
- the compound results in increased lipid oxidation, in Lymphocytes (PMID 27941166)
- [the compound results in increased lipid oxidation] which results in increased abundance of Malondialdehyde, in Blood (PMID 28987951)
- [the compound results in increased lipid oxidation] which results in increased abundance of Malondialdehyde, in Liver (PMID 28987951)
- [the compound results in increased lipid oxidation] which results in increased abundance of Malondialdehyde, in Testis (PMID 28987951)
- [the compound results in increased lipid oxidation] which results in increased abundance of Malondialdehyde, in Brain (PMID 28987951)
- [the compound results in increased lipid oxidation] which results in increased abundance of Malondialdehyde, in Kidney (PMID 28987951)
- [the compound results in increased lipid oxidation] which results in increased abundance of Thiobarbituric Acid Reactive Substances, in Lymphocytes (PMID 27941166)
- Taurine inhibits the reaction [the compound results in increased lipid oxidation], in Blood (PMID 28987951)
- Taurine inhibits the reaction [the compound results in increased lipid oxidation], in Liver (PMID 28987951)
- Taurine inhibits the reaction [the compound results in increased lipid oxidation], in Testis (PMID 28987951)
- Taurine inhibits the reaction [the compound results in increased lipid oxidation], in Brain (PMID 28987951)
- Taurine inhibits the reaction [the compound results in increased lipid oxidation], in Kidney (PMID 28987951)
- Taurine inhibits the reaction [[the compound results in increased lipid oxidation] which results in increased abundance of Malondialdehyde], in Blood (PMID 28987951)
- Taurine inhibits the reaction [[the compound results in increased lipid oxidation] which results in increased abundance of Malondialdehyde], in Liver (PMID 28987951)
- Taurine inhibits the reaction [[the compound results in increased lipid oxidation] which results in increased abundance of Malondialdehyde], in Testis (PMID 28987951)
- Taurine inhibits the reaction [[the compound results in increased lipid oxidation] which results in increased abundance of Malondialdehyde], in Brain (PMID 28987951)
- Taurine inhibits the reaction [[the compound results in increased lipid oxidation] which results in increased abundance of Malondialdehyde], in Kidney (PMID 28987951)
- the compound results in increased macrophage migration, in Epididymis (PMID 32495713)
- the compound results in increased mast cell migration, in Lung (PMID 34262720)
- Rosmarinic Acid inhibits the reaction [the compound results in increased mast cell migration], in Lung (PMID 34262720)
- the compound results in increased membrane lipid catabolic process, in Hippocampus (PMID 16865556)
- the compound results in increased membrane lipid catabolic process, in Corpus Striatum (PMID 16865556)
- the compound results in decreased NADH dehydrogenase (ubiquinone) activity, in Muscles, Mitochondria (PMID 23774768)
- the compound results in increased negative regulation of hemoglobin biosynthetic process, in Blood (PMID 33510276)
- thymoquinone inhibits the reaction [the compound results in increased negative regulation of hemoglobin biosynthetic process], in Blood (PMID 33510276)
- the compound results in increased negative regulation of platelet formation, in Blood (PMID 33510276)
- thymoquinone inhibits the reaction [the compound results in increased negative regulation of platelet formation], in Blood (PMID 33510276)
- the compound results in increased negative regulation of superoxide dismutase activity, in Erythrocytes (PMID 28987951)
- the compound results in increased negative regulation of superoxide dismutase activity, in Liver (PMID 28987951)
- the compound results in increased negative regulation of superoxide dismutase activity, in Testis (PMID 28987951)
- the compound results in increased negative regulation of superoxide dismutase activity, in Brain (PMID 28987951)
- the compound results in increased negative regulation of superoxide dismutase activity, in Kidney (PMID 28987951)
- Taurine inhibits the reaction [the compound results in increased negative regulation of superoxide dismutase activity], in Erythrocytes (PMID 28987951)
- Taurine inhibits the reaction [the compound results in increased negative regulation of superoxide dismutase activity], in Liver (PMID 28987951)
- Taurine inhibits the reaction [the compound results in increased negative regulation of superoxide dismutase activity], in Testis (PMID 28987951)
- Taurine inhibits the reaction [the compound results in increased negative regulation of superoxide dismutase activity], in Brain (PMID 28987951)
- Taurine inhibits the reaction [the compound results in increased negative regulation of superoxide dismutase activity], in Kidney (PMID 28987951)
- [the compound co-treated with Carbaryl] results in decreased platelet formation, in Blood (PMID 27214522)
- the compound results in decreased platelet formation, in Blood (PMID 27214522)
- Plant Extracts inhibits the reaction [[Carbaryl co-treated with the compound] results in decreased platelet formation], in Blood (PMID 27214522)
- Plant Extracts inhibits the reaction [the compound results in decreased platelet formation], in Blood (PMID 27214522)
- the compound results in increased positive regulation of acute inflammatory response, in Lung (PMID 34262720)
- Rosmarinic Acid inhibits the reaction [the compound results in increased positive regulation of acute inflammatory response], in Lung (PMID 34262720)
- the compound results in increased positive regulation of cytolysis, in Lymphocytes (PMID 27941166)
- the compound results in increased positive regulation of mast cell proliferation, in Lung (PMID 33510276)
- thymoquinone inhibits the reaction [the compound results in increased positive regulation of mast cell proliferation], in Lung (PMID 33510276)
- the compound results in increased response to oxidative stress, in Hippocampus (PMID 16865556)
- the compound results in increased response to oxidative stress, in Corpus Striatum (PMID 16865556)
- the compound results in decreased sperm motility, in Vas Deferens (PMID 32495713)
- the compound results in decreased superoxide dismutase activity, in Liver (PMID 25180440)
- the compound results in increased superoxide dismutase activity, in Spermatozoa (PMID 36336997)
- the compound affects triglyceride metabolic process, in Plasma (PMID 36370973)
- [the compound affects triglyceride metabolic process] which results in increased abundance of Triglycerides, in Plasma (PMID 36370973)

Compound: Malathion (MeSH D008294)
